Estrogens, Conjugated (USP)
Mus musculus, Comparative Toxicogenomics Database, MeSH D004966

Estrogens, Conjugated (USP) results in increased expression of mRNA:
- Areg (PMID 19022889)

Interactions in context:
- bazedoxifene inhibits the reaction [Estrogens, Conjugated (USP) results in increased expression of AREG mRNA] (PMID 19022889)
- Lasofoxifene inhibits the reaction [Estrogens, Conjugated (USP) results in increased expression of AREG mRNA] (PMID 19022889)
- Raloxifene Hydrochloride inhibits the reaction [Estrogens, Conjugated (USP) results in increased expression of AREG mRNA] (PMID 19022889)
